Linseed Oil
Homo sapiens, Comparative Toxicogenomics Database, MeSH D008043

Linseed Oil results in decreased expression of mRNA:
- BCL2, CD1, ERBB2, IGF1R, PGR (PMID 19904759)

Linseed Oil results in decreased expression of protein:
- ERBB2, ESR1 (PMID 19904759)

Linseed Oil results in decreased phosphorylation of protein:
- ERBB2 (PMID 19904759)
